4-hydroxybenzoyl-adenylate (cpd32564) in ModelSEED biochemistry

formula C17H17N5O9P, charge -1, mass 466.323; SMILES Nc1ncnc2c1ncn2[C@@H]1O[C@H](COP(=O)([O-])OC(=O)c2ccc(O)cc2)[C@@H](O)[C@H]1O; InChIKey DMJCKNFAONBFQI-XNIJJKJLSA-M

Synonyms: 4-hydroxybenzoyl-5'-AMP; 5'-O-{[(4-hydroxybenzoyl)oxy]phosphinato}adenosine

MetaCyc CPD-18621; ChEBI 86435

Formed in:
- ATP + H+ + 4-Hydroxybenzoate <=> PPi + 4-hydroxybenzoyl-adenylate (rxn44073)
Consumed in:
- ACP + 4-hydroxybenzoyl-adenylate <=> AMP + H+ + 4-Hydroxybenzoyl-pks15 (rxn47477)
- 4-hydroxybenzoyl-adenylate + holo-[4-hydroxyphenylalkanoate synthase] <=> AMP + H+ + 4-hydroxyphenyl-[4-hydroxyphenylalkanoate synthase] (rxn53747)